Target: ZNF790
Organism: Homo sapiens
Identifier: Q6PG37
Protein name: Zinc finger protein 790

Regulation collected from pathway and interaction resources:
1. E2F4 (Transcription factor E2F4) regulates transcription of ZNF790 [HTRIdb; PMID 17531812]
2. FOXP3 (Forkhead box protein P3) regulates transcription of ZNF790 [HTRIdb; PMID 20554955]
3. HIF1A (Hypoxia-inducible factor 1-alpha) regulates transcription of ZNF790 [HTRIdb; PMID 19828020]

Intercellular roles and location: intracellular